Enzyme: dosT
Organism: Mycobacterium tuberculosis
Source: iPTMnet
Note: the organism is that of the substrates

Substrates (phosphorylation sites) (1):
- dosT (two component sensor histidine kinase DosT): H392 (UniProt); PMID 15135056
